Pathway figure: MicroRNA-mRNA Regulatory Network Mediates Activation of mTOR and VEGF Signaling in African American Prostate Cancer
Paper: MicroRNA-mRNA Regulatory Network Mediates Activation of mTOR and VEGF Signaling in African American Prostate Cancer. Himali Gujrati, et al. Int J Mol Sci. 2022 Mar;23(6):2926. PMC8949405, F1
Possible Homo sapiens genes, matched automatically to the figure's text: MTOR, IGFBP2, DDIT4, IRS1, PIK3CA, PDK1, TSC2, STK11, STRADA, PRKCE, RICTOR, RHEB, HIF1A, RRAGC, BRAF, EIF4B, RPS6, EIF4E

Caption: The mTOR signaling pathway is upregulated in AA prostate cancer (PCa) specimens. MirPath v.3 was used to evaluate the impact of the 10 differentially expressed miRNAs (in AA PCa vs. EA PCa) in regulating the biological signaling pathways in AA PCa compared to EA PCa. Downregulated (green) and upregulated (red) miRNAs and mRNAs, in AA PCa vs. EA PCa, were indicated in mTOR signaling pathway. Three robust reciprocal miRNA-mRNA pairings, IGFBP2/miR-34a-5p (up/down), MTOR/miR-99b-5p (up/down) and HIF1A/miR-34a-5p (up/down), were highlighted. Unpaired AA-depleted miRNAs (miR-125b-2-3p, miR-378a-5p and miR-34a-5p) and AA-enriched miRNAs (miR-130b-3p and miR-96-5p) were indicated adjacent to their predicted target genes. The genes highlighted with yellow are genes targeted by one AA-depleted/enriched miRNA. The genes highlighted with orange are genes targeted by at least two AA-depleted/enriched miRNAs. The genes highlighted with light green are genes not targeted by any AA-depleted/enriched miRNA.
